Pathway figure: Epigenetic Regulation of the Wnt/Beta-Catenin Signaling Pathway in Cancer
Paper: Epigenetic Regulation of the Wnt/β-Catenin Signaling Pathway in Cancer. Ankita Sharma, et al. Front Genet. 2021;12:681053. PMC8450413, F1
Automatic matches of the figure's words to Homo sapiens gene names (unchecked): LRP6, CTNNB1, RNF43, ZNRF3, APC, LGR5, CDK14, GSK3B
Automatic matches of the figure's words to Mus musculus gene names (unchecked): Lrp6, Ctnnb1, Rnf43, Znrf3, Apc, Lgr5, Cdk14

Caption: Components of the canonical Wnt signaling pathway. The canonical Wnt pathway is primarily dependent on the transcriptional activity of β-catenin. In the Wnt OFF state, the Wnt destruction complex is actively engaged in the phosphorylation and subsequent ubiquitination mediated degradation of β-catenin. This is achieved by sequestering β-catenin to the Wnt destruction complex, consisting of APC, AXIN (scaffold proteins), GSK3β, and CK1α (kinases). Upon phosphorylation by the kinases, β-catenin is ubiquitinated by βTrCP which is recruited to the destruction complex by YAP/TAZ. The DNA binding partner of β-catenin, TCF/LEF, is bound to the DNA in a repressive complex with Groucho/TLE. Wnt signaling is activated upon binding of Wnt ligand causing complex formation between LRP6 and frizzled which allows Disheveled to bind to LRP. This activated form of Disheveled is able to bind and recruit the Wnt destruction complex thereby disrupting the binding of βTrCP. The receptor bound Wnt destruction complex is ubiquitination incompetent, hence β-catenin can’t be targeted for proteasomal degradation, therefore leading to saturation of the destruction complex with phospho-β-catenin. The new pool of β-catenin is free to translocate into the nucleus and activate the transcription of Wnt responsive genes by binding the TCF/LEF family of transcription factors. In the same process, YAP/TAZ is unable to recruit β-TrCP to the destruction complex and escape degradation. YAP/TAZ translocates into the nucleus as well and binds to the TEAD family of transcription factors.
